Pathway figure: The SGK3 signaling pathway
Paper: Phosphoproteomics reveals that the hVPS34 regulated SGK3 kinase specifically phosphorylates endosomal proteins including Syntaxin-7, Syntaxin-12, RFIP4 and WDR44. Nazma Malik, et al. Biochem J. 2019 Oct 30;476(20):3081-3107. PMC6824681, Figure 10
Text mining of the figure suggests these Homo sapiens genes: STX12, PDK1, SGK3, STX6, VAMP4, VTI1B, STX8, VAMP8, STX7

Caption: (A) IGF1 stimulates the production of PtdIns(3)P by the Class I and class III Vps34 at the endosomes where SGK3 can be recruited and activated by PDK1 and mTORC2 []. Once activated SGK3 phosphorylates its selective substrates STX7 and STX12 that are involved in the endocytic pathway. Phosphorylation of STX12 at Ser 139 by SGK3 that is located just beyond the N-terminal Habc regulatory domain promotes interaction with the t-SNARE proteins syntaxin 6 and Vti1a and the v-SNARE protein VAMP4. Our data suggest that this promotes plasma membrane localization. We propose that assessing phosphorylation of STX7 (Ser126) and STX12 (Ser139) that are specific substrates for SGK2 could be used as key biomarkers for the SGK3 signaling pathway.
